palmidrol
Rattus norvegicus, Comparative Toxicogenomics Database, MeSH C005958

Palmidrol binds to protein:
- Cnr2 (PMID 10688601)

Palmidrol affects the localization of protein:
- Ppara (PMID 31787870)

Interactions in context:
- [Rimonabant binds to and results in decreased activity of CNR1 protein] which results in decreased susceptibility to palmidrol analog (PMID 17558434)
- [SR 144528 binds to and results in decreased activity of CNR2 protein] which results in decreased susceptibility to palmidrol analog (PMID 17558434)
- palmidrol analog inhibits the reaction [[Streptozocin co-treated with iomeprol] results in increased expression of GSTA1 protein] (PMID 26474837)
- palmidrol analog inhibits the reaction [[Streptozocin co-treated with iomeprol] results in increased expression of LCN2 protein] (PMID 26474837)
- [MK-886 binds to and results in decreased activity of PPARA protein] which results in decreased susceptibility to palmidrol analog (PMID 17558434)
- [palmidrol co-treated with glyceryl 2-arachidonate] affects the localization of PPARA protein (PMID 31787870)
- [palmidrol co-treated with glyceryl 2-arachidonate] affects the reaction [lipopolysaccharide, E. coli O26-B6 affects the localization of PPARA protein] (PMID 31787870)

Effects on cell and tissue processes:
- palmidrol analog inhibits the reaction [[Streptozocin co-treated with iomeprol] results in increased apoptotic process], in Kidney (PMID 26474837)
- GW 6471 inhibits the reaction [palmidrol inhibits the reaction [Iodoacetic Acid results in increased behavioral response to pain]], in Leg (PMID 30945071)
- palmidrol inhibits the reaction [Iodoacetic Acid results in increased behavioral response to pain], in Leg (PMID 30945071)
- Rimonabant inhibits the reaction [palmidrol inhibits the reaction [Iodoacetic Acid results in increased behavioral response to pain]], in Leg (PMID 30945071)
- [Poly I-C results in increased cannabinoid biosynthetic process] which results in increased abundance of palmidrol, in Corpus Striatum (PMID 27317300)
- [Rotenone results in increased cannabinoid biosynthetic process] which results in increased abundance of palmidrol, in Corpus Striatum (PMID 27317300)
- palmidrol inhibits the reaction [Iodoacetic Acid results in decreased exploration behavior] (PMID 30945071)
- [Chlorpyrifos results in decreased fatty acid derivative catabolic process] which results in increased abundance of palmidrol, in Corpus Striatum (PMID 26215119)
- [Parathion results in decreased fatty acid derivative catabolic process] which results in increased abundance of palmidrol, in Corpus Striatum (PMID 26215119)
- [palmidrol co-treated with glyceryl 2-arachidonate] inhibits the reaction [lipopolysaccharide, E. coli O26-B6 results in increased neuron projection arborization], in Brain, Microglia, Cells, Cultured (PMID 31787870)
- palmidrol inhibits the reaction [lipopolysaccharide, E. coli O26-B6 results in increased neuron projection arborization], in Brain, Microglia, Cells, Cultured (PMID 31787870)
- [palmidrol co-treated with glyceryl 2-arachidonate] promotes the reaction [[lipopolysaccharide, E. coli O26-B6 affects reactive nitrogen species metabolic process] which results in increased abundance of Nitrites], in Brain, Microglia, Cells, Cultured (PMID 31787870)
- palmidrol inhibits the reaction [[lipopolysaccharide, E. coli O26-B6 affects reactive nitrogen species metabolic process] which results in increased abundance of Nitrites], in Brain, Microglia, Cells, Cultured (PMID 31787870)
